MNXR174787: monosaccharide-transporting ATPase

Reaction: Lyxulose (MNXM1371094) [side 1] + H(+) (MNXM1) [side 1] + ADP (MNXM40333) [side 1] + phosphate (MNXM9) [side 1] = Lyxulose (MNXM1371094) [side 2] + ATP (MNXM3) [side 1] + H2O (WATER) [side 1]
Mass and charge balanced. Transport between compartments.
EC numbers: 3.6.3.17 (Transferred entry: 7.5.2.8)

The same reaction in each source database:
- ModelSEED rxn18467 (monosaccharide-transporting ATPase; 3.6.3.17-RXN.ce.metaexp.L-XYLULOSE_L-XYLULOSE; ATP phosphohydrolase (monosaccharide-importing)): H2O [inside] + ATP [inside] + L-Lyxulose [outside] = ADP [inside] + Phosphate [inside] + H+ [inside] + L-Lyxulose [inside]
